Pathway figure: Proposed pathway for the biosynthesis of mycobacterial arabinogalactan.AG synthesis is initiated by a transfer of GlcNAc-1-phosphate onto a polyprenyl-phosphate and continues with the sequential addition of glycosyl residues to this lipid carrier
Paper: Biogenesis of the cell wall and other glycoconjugates of Mycobacterium tuberculosis. Devinder Kaur, et al. Adv Appl Microbiol. ;69:23-78. PMC3066434, F6
Automatic matches of the figure's words to Homo sapiens gene names (unchecked): DGAT1, DGAT2, AWAT2, ATF7, TWIST1

Caption: Proposed pathway for the biosynthesis of mycobacterial arabinogalactan.AG synthesis is initiated by a transfer of GlcNAc-1-phosphate onto a polyprenyl-phosphate and continues with the sequential addition of glycosyl residues to this lipid carrier. The enzymes that have been proposed to be involved in this process are indicated on the figure.
